Reaction: 4alpha-Hydroxymethyl-4beta-methyl-5alpha-cholest-7-en-3beta-ol + O2 + NADPH + H+ <-> 3beta-Hydroxy-4beta-methyl-5alpha-cholest-7-ene-4alpha-carbaldehyde + NADP+ + H2O (SABIO-RK)

Rattus norvegicus: methylsterol monooxygenase (EC 1.14.18.9), Msmo1 (O35532). Source: Investigation of the component reactions of oxidative demethylation of sterols. Metabolism of 4 -hydroxymethyl steroids (PMID 4398294).
  4alpha-Hydroxymethyl-4beta-methyl-5alpha-cholest-7-en-3beta-ol + O2 + NADPH + H+ => H2O + 3beta-Hydroxy-4beta-methyl-5alpha-cholest-7-ene-4alpha-carbaldehyde + NADP+; tissue liver; rate law Michaelis-Menten; pH 7.4, 37 °C; concentration(4alpha-Hydroxymethyl-4beta-methyl-5alpha-cholest-7-en-3beta-ol) 1.1e-06 to 1e-05 M, Km(4alpha-Hydroxymethyl-4beta-methyl-5alpha-cholest-7-en-3beta-ol) 8e-06 M, concentration(unknown compound) 0.25 mg/ml